Pathway figure: MuV infection of testicular somatic cells and downstream effects
Paper: Mumps Orchitis: Clinical Aspects and Mechanisms. Han Wu, et al. Front Immunol. 2021;12:582946. PMC8013702, F3
Possible Homo sapiens genes, matched automatically to the figure's text: SOCS1, SOCS3, ISG15, MX1, TLR2, GAS6, CXCL10, IL6

Caption: Schematic of MuV infection of testicular somatic cells and downstream effects. Sialic acid (SA) on the surface of Sertoli cells (SCs) and Leydig cells (LCs) mediated MuV entry into cells. Gas6 and Axl/Mer (AM) receptor tyrosine kinase system facilitates MuV replication by inhibiting antiviral response. MuV triggers Toll-like receptor 2 (TLR2) and cytosolic RNA sensors MDA5/RIG-I signaling pathways, thereby inducing the expression of various immunoregulatory cytokines, including pro-inflammatory factors TNF-α and IL-6, chemokines CXCL10 and MCP-1, and type 1 interferons INF-α and IFN-β. IFN-α and IFN-β then induce the expression of various proteins, including ISG15, OAS1 and Mx1, that can inhibit MuV replication. MuV infection also induces the production of CXCL10, MCP-1, TNF-α and IL-6 by testicular macrophages (TM). CXCL10 produced by SC in response to MuV infection induces apoptosis of germ cells, whereas TNF-α disrupts blood-testis barrier (BTB) integrity and permeability. MuV infection of LC inhibits testosterone synthesis. MuV-induced TNF-α is presumably responsible for the MuV inhibition of testosterone synthesis. MCP-1 and CXCL10 produced by SC, LC and TM may recruit leukocytes (L), resulting in orchitis. Sg, spermatogonium; Sp, spermatocyte; RS, round spermatid; ES, elongated spermatid. SOCS, suppressor of cytokine signaling. →, promotion; ┴, inhibition; ×, disruption of BTB. The red dashed line indicates a possible signaling pathway in SCs and LCs according to previous findings (–).
